MNXR174898: nonpolar-amino-acid-transporting ATPase

Reaction: H(+) [side 1] + ADP [side 1] + L-selenocysteine [side 1] + phosphate [side 1] = ATP [side 1] + L-selenocysteine [side 2] + H2O [side 1]
Mass and charge balanced. Transport between compartments.
Compounds:
- H(+) (MNXM1; mnx:PROTON), H, charge 1, SMILES [H+]
- ADP (MNXM40333; chebi:456216), C10H12N5O10P2, charge -3, SMILES NC1=NC=NC2=C1N=CN2[C@@H]1O[C@H](COP(=O)([O-])OP(=O)([O-])[O-])[C@@H](O)[C@H]1O
- L-selenocysteine (MNXM732923; chebi:57843), C3H7NO2Se, charge 0, SMILES [NH3+][C@@H](C[SeH])C(=O)[O-]
- phosphate (MNXM9; chebi:43474), HO4P, charge -2, SMILES [H]OP(=O)([O-])[O-]
- ATP (MNXM3; chebi:30616), C10H12N5O13P3, charge -4, SMILES NC1=NC=NC2=C1N=CN2[C@@H]1O[C@H](COP(=O)([O-])OP(=O)([O-])OP(=O)([O-])[O-])[C@@H](O)[C@H]1O
- H2O (WATER; mnx:WATER), H2O, charge 0, SMILES [H]O[H]
EC numbers: 3.6.3.22 (Transferred entry: 7.4.2.2)

The same reaction in each source database:
- ModelSEED rxn18583 (nonpolar-amino-acid-transporting ATPase; 3.6.3.22-RXN.ce.metaexp.L-SELENOCYSTEINE_L-SELENOCYSTEINE; ATP phosphohydrolase (nonpolar-amino-acid-transporting)): H2O [inside] + ATP [inside] + Selenocysteine [outside] = ADP [inside] + Phosphate [inside] + H+ [inside] + Selenocysteine [inside]
